MNXR196466: reaction in the MetaNetX namespace

Reaction: 2 an mRNA fragment (MNXM19465) = mRNA (MNXM61508) + H2O (WATER)
Not balanced or not checked.
Compounds:
- an mRNA fragment (MNXM19465; metacycM:mRNA-Fragments)
- mRNA (MNXM61508; chebi:33699)
- H2O (WATER; mnx:WATER), H2O, charge 0, SMILES [H]O[H]
EC numbers: 3.1.26.-; 3.1.27.6 (Transferred entry: 4.6.1.21)

The same reaction in each source database:
- ModelSEED rxn43040: H2O + mRNAs = 2 mRNA-Fragments
